MNXR120597: reaction in the MetaNetX namespace

Reaction: isotrichodiol + a reduced flavin + O2 = isotrichotriol + an oxidized flavin + H2O
Not balanced or not checked.
Compounds:
- isotrichodiol (MNXM163830; metacycM:CPD-18383), C15H24O3, charge 0, SMILES CC1=CC(O)[C@@](C)([C@@]2(C)CC(O)CC23CO3)CC1
- a reduced flavin (MNXM728238; chebi:62787), C12H11N4O2*, charge 0, SMILES [*]N1C2=CC(C)=C(C)C=C2NC2=C1NC(=O)NC2=O
- O2 (MNXM735438; chebi:15379), O2, charge 0, SMILES O=O
- isotrichotriol (MNXM164854; metacycM:CPD-18384), C15H24O4, charge 0, SMILES CC1=CC(O)[C@@](C)([C@@]2(C)CC(O)C(O)C23CO3)CC1
- an oxidized flavin (MNXM729100; chebi:60531), C12H8N4O2*, charge -1, SMILES [*]N1C2=CC(C)=C(C)C=C2N=C2C(=O)[N-]C(=O)N=C21
- H2O (WATER; mnx:WATER), H2O, charge 0, SMILES [H]O[H]
EC numbers: 1.14.14

The same reaction in each source database:
- MetaCyc RXN-17032: isotrichodiol + a reduced [NADPH-hemoprotein reductase] + dioxygen => isotrichotriol + an oxidized [NADPH-hemoprotein reductase] + H2O
